Measured equilibrium constants and enthalpies of enzyme-catalysed reactions
pyrophosphate(aq) + H2O(l) = 2 orthophosphate(aq)
  Ohlmeyer P.; Shatas R.; Arch. Biochem. Biophys.; 36 411 (1952). Method: calorimetry. Buffer: barbital + acetate (0.024 mol dm-3).
  - ΔH -37.4 kJ/mol, T 302.15 K, pH 7.2
pyrophosphate(aq) + H2O(l) = 2 orthophosphate(aq)
  04DAS/BOM Method: calorimetry.
  - T 303.15 K, pH 7.5, rating A
pyrophosphate(aq) + H2O(l) = 2 orthophosphate(aq)
  54GIN/STU Method: calorimetry.
  - T 298.15 K, pH 7.45, pMg 3.3, I 0.1 M, rating A
  - T 298.15 K, pH 7.48, pMg 3.3, I 0.1 M, rating A
  - T 298.15 K, pH 6.98, pMg 3.52, I 0.6 M, rating A
  - T 298.15 K, pH 7.27, pMg 3.65, I 0.075 M, rating A
  - T 298.15 K, pH 7.6, pMg 3.65, I 0.075 M, rating A
  - T 298.15 K, pH 6.87, pMg 3.6, I 0.1 M, rating A
  - T 298.15 K, pH 7.27, pMg 3.52, I 0.6 M, rating A
  - T 298.15 K, pH 7.37, pMg 3.51, I 0.6 M, rating A
  - T 298.15 K, pH 7.35, pMg 3.43, I 0.1 M, rating A
  - T 298.15 K, pH 7.51, pMg 3.6, I 0.1 M, rating A
  - T 298.15 K, pH 7.61, pMg 3.65, I 0.075 M, rating A
  - T 298.15 K, pH 7.22, pMg 3.29, I 1 M, rating A
  - T 298.15 K, pH 7.19, pMg 3.52, I 0.6 M, rating A
  - T 298.15 K, pH 7.3, pMg 3.52, I 0.6 M, rating A
  - T 298.15 K, pH 7.18, pMg 3.52, I 0.6 M, rating A
  - T 298.15 K, pH 7.64, pMg 3.43, I 0.1 M, rating A
  - T 298.15 K, pH 7.15, pMg 3.52, I 0.6 M, rating A
  - T 298.15 K, pH 7.49, pMg 3.6, I 0.1 M, rating A
  - T 298.15 K, pH 7.88, pMg 3.59, I 0.1 M, rating A
  - T 298.15 K, pH 7.36, pMg 3.68, I 0.1 M, rating A
  - T 298.15 K, pH 7.47, pMg 3.6, I 0.1 M, rating A
  - T 298.15 K, pH 7.16, pMg 3.52, I 0.6 M, rating A
  - T 298.15 K, pH 7.28, pMg 3.29, I 1 M, rating A
pyrophosphate(aq) + H2O(l) = 2 orthophosphate(aq)
  de Meis L.; Ann. N.Y. Acad. Sci.; 402 535 (1982). Method: radioactivity. Buffer: Tris + maleate (0.10 mol dm-3).
  - K' 303, T 308.15 K, pH 6, pMg 2, rating B
  - K' 520, T 308.15 K, pH 6, pMg 1.6, rating B
  - K' 949, T 308.15 K, pH 6, pMg 1.3, rating B
  - K' 79, T 308.15 K, pH 7, pMg 4, rating B
  - K' 687, T 308.15 K, pH 7, pMg 1.6, rating B
  - K' 126, T 293.15 K, pH 7.8, pMg 2, rating B
  - K' 235, T 308.15 K, pH 7.8, pMg 2, rating B
  - K' 320, T 293.15 K, pH 7.8, pMg 1.6, rating B
  - K' 466, T 303.15 K, pH 7.8, pMg 1.6, rating B
  - K' 572, T 308.15 K, pH 7.8, pMg 1.6, rating B
  - K' 865, T 313.15 K, pH 7.8, pMg 1.6, rating B
  - K' 125, T 308.15 K, pH 7, pMg 3, rating B
  - K' 2660, T 308.15 K, pH 6, pMg 1, rating B
  - K' 156, T 299.15 K, pH 7.8, pMg 2, rating B
  - K' 2060, T 308.15 K, pH 7, pMg 1.3, rating B
  - K' 231, T 308.15 K, pH 7, pMg 1.2, rating B
  - K' 187, T 303.15 K, pH 7.8, pMg 2, rating B
  - K' 294, T 313.15 K, pH 7.8, pMg 2, rating B
  - K' 12400, T 308.15 K, pH 7, pMg 1, rating B
  - K' 372, T 299.15 K, pH 7.8, pMg 1.6, rating B
pyrophosphate(aq) + H2O(l) = 2 orthophosphate(aq)
  74FLO/FLE Method: radioactivity.
  - K' 15700, T 298.15 K, pH 7.4, rating A
  - K' 2500, T 298.15 K, pH 7.4, pMg 4, rating A
  - K' 2630, T 298.15 K, pH 7.4, pMg 4, rating A
  - K' 1180, T 298.15 K, pH 7.4, pMg 2.3, rating A
  - K' 493, T 298.15 K, pH 7.4, pMg 2.3, rating A
  - K' 115, T 298.15 K, pH 7.4, pMg 1.7, rating A
  - K' 101, T 298.15 K, pH 7.4, pMg 1.4, rating A
  - K' 7000, T 298.15 K, pH 7.4, pMg 3, rating A
  - K' 556, T 298.15 K, pH 7.4, pMg 2.3, rating A
  - K' 862, T 298.15 K, pH 7.4, pMg 2.3, rating A
  - K' 1350, T 298.15 K, pH 7.4, pMg 2.3, rating A
  - K' 1350, T 298.15 K, pH 7.4, pMg 2, rating A
  - K' 387, T 298.15 K, pH 7.4, pMg 2.3, rating A
  - K' 136, T 298.15 K, pH 7.4, pMg 1.7, rating A
  - K' 6310, T 277.9 K, pH 7.4, pMg 3, rating A
  - K' 5830, T 283.1 K, pH 7.4, pMg 3, rating A
  - K' 3120, T 303 K, pH 7.4, pMg 3, rating A
  - K' 2460, T 312.7 K, pH 7.4, pMg 3, rating A
  - K' 3530, T 298.15 K, pH 7.4, pMg 3, rating A
  - K' 469, T 298.15 K, pH 7.4, pMg 2.3, rating A
  - K' 3770, T 298.15 K, pH 7.4, pMg 3.3, rating A
  - K' 111, T 298.15 K, pH 7.4, pMg 1.7, rating A
  - K' 17000, T 298.15 K, pH 7.4, rating A
  - K' 215, T 298.15 K, pH 7.4, pMg 2, rating A
  - K' 1850, T 298.15 K, pH 7.4, pMg 2.3, rating A
  - K' 12000, T 298.15 K, pH 7.4, rating A
  - K' 3930, T 292.9 K, pH 7.4, pMg 3, rating A
pyrophosphate(aq) + H2O(l) = 2 orthophosphate(aq)
  84DEM Method: radioactivity.
  - K' 4000, T 308.15 K, pH 7, pMg 3, rating B
  - K' 170, T 308.15 K, pH 7, pMg 1.7, rating B
  - K' 66, T 308.15 K, pH 7, pMg 1, rating B
  - K' 1500, T 308.15 K, pH 7.8, pMg 3, rating B
  - K' 650, T 308.15 K, pH 7.8, pMg 2.7, rating B
  - K' 370, T 308.15 K, pH 7.8, pMg 2.4, rating B
  - K' 180, T 308.15 K, pH 7.8, pMg 2, rating B
  - K' 74, T 308.15 K, pH 7.8, pMg 1, rating B
  - K' 920, T 308.15 K, pH 6.2, pMg 1.6, rating B
  - K' 510, T 308.15 K, pH 6.2, pMg 1.3, rating B
  - K' 370, T 308.15 K, pH 7.8, pMg 3, rating B
  - K' 500, T 308.15 K, pH 7.8, pMg 3, rating B
  - K' 3000, T 308.15 K, pH 7.8, pMg 3, rating B
  - K' 61, T 308.15 K, pH 7.8, pMg 2, rating B
  - K' 430, T 308.15 K, pH 7.8, pMg 2, rating B
  - K' 310, T 308.15 K, pH 7.8, pMg 2.7, rating B
  - K' 450, T 308.15 K, pH 7.8, pMg 2.3, rating B
  - K' 400, T 308.15 K, pH 7.8, pMg 1.92, rating B
  - K' 1200, T 308.15 K, pH 6.15, pMg 2, rating B
  - K' 180, T 308.15 K, pH 7.82, pMg 2, rating B
  - K' 2600, T 308.15 K, pH 6.2, pMg 2.4, rating B
  - K' 1200, T 308.15 K, pH 6.2, pMg 2, rating B
  - K' 420, T 308.15 K, pH 6.2, pMg 1.4, rating B
  - K' 140, T 308.15 K, pH 6.2, pMg 1, rating B
  - K' 310, T 308.15 K, pH 6.2, pMg 1, rating B
  - K' 1200, T 308.15 K, pH 7, pMg 2, rating B
  - K' 400, T 308.15 K, pH 7, pMg 1.6, rating B
  - K' 440, T 308.15 K, pH 7.8, pMg 2, rating B
  - K' 180, T 308.15 K, pH 7.8, pMg 1.6, rating B
  - K' 110, T 308.15 K, pH 7.8, pMg 1.3, rating B
  - K' 830, T 313.15 K, pH 7.8, pMg 2, rating B
  - K' 420, T 299.15 K, pH 7.8, pMg 2, rating B
  - K' 320, T 313.15 K, pH 7.8, pMg 1.6, rating B
  - K' 230, T 308.15 K, pH 7.8, pMg 1.6, rating B
  - K' 210, T 302.15 K, pH 7.8, pMg 1.6, rating B
  - K' 160, T 299.15 K, pH 7.8, pMg 1.6, rating B
  - K' 130, T 293.15 K, pH 7.8, pMg 1.6, rating B
  - K' 140, T 302.15 K, pH 7.8, pMg 1.3, rating B
  - K' 82, T 293.15 K, pH 7.8, pMg 1.3, rating B
  - K' 160, T 308.15 K, pH 7.8, pMg 1, rating B
  - K' 110, T 302.15 K, pH 7.8, pMg 1, rating B
  - K' 100, T 299.15 K, pH 7.8, pMg 1, rating B
  - K' 81, T 293.15 K, pH 7.8, pMg 1, rating B
  - K' 270, T 308.15 K, pH 7.8, pMg 2.7, rating B
  - K' 970, T 308.15 K, pH 7.8, pMg 2.22, rating B
  - K' 71, T 308.15 K, pH 7.8, pMg 2.1, rating B
  - K' 72, T 308.15 K, pH 7.8, pMg 2, rating B
  - K' 170, T 308.15 K, pH 7.8, pMg 2.4, rating B
  - K' 110, T 308.15 K, pH 7.8, pMg 2.22, rating B
  - K' 97, T 308.15 K, pH 7.8, pMg 1.1, rating B
  - K' 82, T 308.15 K, pH 7.8, pMg 2, rating B
  - K' 372, T 308.15 K, pH 7.8, pMg 2.4, rating B
  - K' 270, T 308.15 K, pH 7, pMg 2, rating B
  - K' 280, T 308.15 K, pH 7, pMg 2, rating B
  - K' 82, T 308.15 K, pH 7.8, pMg 1.4, rating B
  - K' 89, T 308.15 K, pH 7, pMg 1, rating B
  - K' 170, T 308.15 K, pH 7.8, pMg 1.3, rating B
  - K' 130, T 308.15 K, pH 8.93, pMg 2, rating B
  - K' 98, T 308.15 K, pH 7, pMg 1.4, rating B
  - K' 2600, T 308.15 K, pH 6.2, pMg 2, rating B
  - K' 1000, T 308.15 K, pH 7.8, pMg 2.4, rating B
  - K' 280, T 293.15 K, pH 7.8, pMg 2, rating B
  - K' 130, T 308.15 K, pH 7.8, pMg 2.4, rating B
  - K' 350, T 308.15 K, pH 7.8, pMg 3, rating B
  - K' 570, T 308.15 K, pH 6.42, pMg 2, rating B
  - K' 690, T 308.15 K, pH 7, pMg 2.4, rating B
  - K' 110, T 308.15 K, pH 7.8, pMg 1.7, rating B
  - K' 190, T 308.15 K, pH 7, pMg 1.3, rating B
  - K' 660, T 308.15 K, pH 7.8, pMg 2, rating B
  - K' 230, T 313.15 K, pH 7.8, pMg 1.3, rating B
  - K' 540, T 308.15 K, pH 7.8, pMg 3.3, rating B
  - K' 900, T 308.15 K, pH 7.8, pMg 3.3, rating B
  - K' 490, T 302.15 K, pH 7.8, pMg 2, rating B
  - K' 110, T 299.15 K, pH 7.8, pMg 1.3, rating B
  - K' 400, T 308.15 K, pH 7.8, pMg 2.4, rating B
  - K' 530, T 308.15 K, pH 7.8, pMg 3, rating B
pyrophosphate(aq) + H2O(l) = 2 orthophosphate(aq)
  86DAL/REN Method: spectrophotometry.
  - K' 980, T 303.15 K, pH 7.3, pMg 2.3, rating B
  - K' 1280, T 303.15 K, pH 8, pMg 3, rating B
  - K' 300, T 303.15 K, pH 8, pMg 2.3, rating B
  - K' 152, T 303.15 K, pH 8, pMg 1.96, rating B
  - K' 650, T 303.15 K, pH 8, pMg 2.6, rating B
  - K' 330, T 303.15 K, pH 8, pMg 2.3, rating B
  - K' 158, T 303.15 K, pH 8, pMg 1.96, rating B
  - K' 126, T 303.15 K, pH 8, pMg 1.82, rating B
  - K' 184, T 303.15 K, pH 8, pMg 1.96, rating B
  - K' 2820, T 303.15 K, pH 8, pMg 3, rating B
  - K' 1050, T 303.15 K, pH 8, pMg 2.6, rating B
  - K' 330, T 303.15 K, pH 8, pMg 2.12, rating B
  - K' 228, T 303.15 K, pH 8, pMg 1.96, rating B
  - K' 116, T 303.15 K, pH 8, pMg 1.82, rating B
  - K' 195, T 303.15 K, pH 8, pMg 2.12, rating B
  - K' 2230, T 303.15 K, pH 8, pMg 3, rating B
  - K' 495, T 303.15 K, pH 8, pMg 2.6, rating B
  - K' 3300, T 303.15 K, pH 7.3, pMg 3, rating B
  - K' 144, T 303.15 K, pH 8, pMg 1.82, rating B
  - K' 1870, T 303.15 K, pH 8, pMg 3, rating B
  - K' 536, T 303.15 K, pH 8, pMg 2.3, rating B
  - K' 420, T 303.15 K, pH 8, pMg 2.3, rating B
  - K' 772, T 303.15 K, pH 8, pMg 2.6, rating B
  - K' 215, T 303.15 K, pH 8, pMg 2.12, rating B
  - K' 255, T 303.15 K, pH 8, pMg 2.12, rating B
  - K' 1500, T 303.15 K, pH 7.3, pMg 2.6, rating B
  - K' 167, T 303.15 K, pH 8, pMg 1.82, rating B
pyrophosphate(aq) + H2O(l) = 2 orthophosphate(aq)
  85DEM/BEH Method: radioactivity.
  - K' 329, T 303.15 K, pH 6.2, pMg 2.4, rating B
  - K' 133, T 303.15 K, pH 6.2, pMg 2, rating B
  - K' 100, T 303.15 K, pH 6.2, pMg 1.7, rating B
  - K' 619, T 303.15 K, pH 7.2, pMg 3, rating B
  - K' 224, T 303.15 K, pH 7.2, pMg 2.4, rating B
  - K' 79, T 303.15 K, pH 7.2, pMg 2, rating B
  - K' 584, T 303.15 K, pH 8, pMg 2.3, rating B
  - K' 413, T 303.15 K, pH 8, pMg 2.15, rating B
  - K' 136, T 303.15 K, pH 7.2, pMg 2.22, rating B
  - K' 406, T 303.15 K, pH 7.2, pMg 2.7, rating B
  - K' 345.6, T 303.15 K, pH 8, pMg 3, rating B
  - K' 400, T 303.15 K, pH 8, pMg 2.05, rating B
  - K' 85.5, T 303.15 K, pH 7.2, pMg 2.1, rating B

Thermodynamics of the reactions of inorganic pyrophosphatase (EC 3.6.1.1), NIST TECRDB.